Ortholog: funoran endo-beta-hydrolase
KEGG ortholog K27195
EC: 3.2.1.222
